Reaction: UDP + 3beta-Hydroxy 16,17alpha-epoxypregnenolone 3beta-D-glucoside = UDP-alpha-D-glucose + 3beta-Hydroxy 16,17alpha-epoxypregnenolone
Not balanced or not checked.
Compounds:
- UDP (MNXM1102128; chebi:58223), C9H11N2O12P2, charge -3, SMILES O=C1C=CN([C@@H]2O[C@H](COP(=O)([O-])OP(=O)([O-])[O-])[C@@H](O)[C@H]2O)C(=O)N1
- 3beta-Hydroxy 16,17alpha-epoxypregnenolone 3beta-D-glucoside (MNXM166275; sabiorkM:25282)
- UDP-alpha-D-glucose (MNXM1364019; chebi:58885), C15H22N2O17P2, charge -2, SMILES O=C1C=CN([C@@H]2O[C@H](COP(=O)([O-])OP(=O)([O-])O[C@H]3O[C@H](CO)[C@@H](O)[C@H](O)[C@H]3O)[C@@H](O)[C@H]2O)C(=O)N1
- 3beta-Hydroxy 16,17alpha-epoxypregnenolone (MNXM166274; sabiorkM:25281)

The same reaction in each source database:
- SABIO-RK: UDPglucose + 3beta-Hydroxy 16,17alpha-epoxypregnenolone = UDP + 3beta-Hydroxy 16,17alpha-epoxypregnenolone 3beta-D-glucoside

Names: sterol 3beta-glucosyltransferase
EC numbers: 2.4.1.173 (sterol 3beta-glucosyltransferase)
Source identifiers: SABIO-RK 10347
MetaNetX MNXR144312
